Organism: Homo sapiens
Source: UniProt keyword, keyword

Members (15):
CAMK2N1, CAMK2N2, CDKN1A, CDKN1B, CDKN1C, CHP1, INCA1, PKIA, PKIB, PKIG, PRKCH, TESC, TRIB1, TRIB2, TRIB3

Category: Protein kinase inhibitor